Network analysis of inflammatory genes modulated in response to V3000 and V3034 infections in brain
Differential host gene responses from infection with neurovirulent and partially-neurovirulent strains of Venezuelan equine encephalitis virus. Paridhi Gupta, et al. BMC Infect Dis. 2017;17:309. PMC5405508, Fig. 8

Network analysis of inflammatory genes modulated in response to V3000 and V3034 infections in brain. Genes significantly modulated against (a) V3000 and (b) V3034 infection in brain at 96 h pi were used to perform in silico network analysis using the Ingenuity Pathway analysis software. V3000 infection resulted in enhanced inflammation by significantly upregulating the genes causing leukocyte migration, T cell migration, recruitment of lymphocytes, NK cell migration, infiltration of granulocytes and neutrophil movement. V3034, on the other hand, only resulted in enhanced infiltration of granulocytes and neutrophil cell movement to some extent. Legends: : leads to activation, : leads to inhibition, : finding inconsistent with the state of downstream molecule, : effect not predicted, : upregulated, : downregulated, : not expressed; intensity of the color is directly proportional to the level of modulation

Automatic matches of the figure's words to Homo sapiens gene names (unchecked): STAT2, EPHA2, MST1, IGBP1, EGR1, FOS, SAA1, RASGRP1, VCAM1, CD2, ERBB2, SPDEF, OSM, SOCS3, NFKBIA, CAMK1D
